ModelSEED model template for Gram-negative bacteria, version 7. Each reaction is followed by the functional roles that bring it into a model.

NAD + Glycerol <=> NADH + H+ + D-Glyceraldehyde (rxn00763; conditional)
  requires: Alcohol dehydrogenase (EC 1.1.1.1)
ATP + Glycerol => ADP + H+ + Glycerol-3-phosphate (rxn00615; conditional)
  requires: Glycerol kinase (EC 2.7.1.30)
H2O + Glycerol-3-phosphate => Phosphate + Glycerol (rxn00610; conditional)
NAD + Glycerol <=> NADH + H+ + Glycerone (rxn00762; conditional)
  requires: Glycerol dehydrogenase (EC 1.1.1.6)
NADP + Glycerol <=> NADPH + H+ + Glycerone (rxn00764; conditional)
NADP + Glycerol <=> NADPH + H+ + D-Glyceraldehyde (rxn00765; conditional)
Glycerol => H2O + 3-Hydroxypropanal (rxn00768; conditional)
  requires: Glycerol dehydratase large subunit (EC 4.2.1.30) AND Glycerol dehydratase medium subunit (EC 4.2.1.30) AND Glycerol dehydratase small subunit (EC 4.2.1.30)
NAD + 1,3-Propanediol <=> NADH + H+ + 3-Hydroxypropanal (rxn02235; conditional)
  requires: 1,3-propanediol dehydrogenase (EC 1.1.1.202)
H2O + NAD + D-Glyceraldehyde => NADH + 2 H+ + Glycerate (rxn01286; conditional)
  requires: Aldehyde dehydrogenase (EC 1.2.1.3) OR (Aldehyde dehydrogenase AND NAD-dependent aldehyde dehydrogenases AND NAD-dependent aldehyde dehydrogenase AND aldehyde dehydrogenase family protein)
ATP + H+ + Glyceride => ADP + 1-Acyl-sn-glycerol 3-phosphate (rxn01992; conditional)
UDP-glucose + Glcbeta1->3acyl2Gro <=> UDP + Diglucosyl-diacylglycerol (rxn06671; conditional)
CMP-N-acetylneuraminate + MGDG <=> CMP + H+ + 1,2-Diacyl-3-[3-(alpha-D-N-acetylneuraminyl)-beta-D-galactosyl]-sn- glycerol (rxn06388; conditional)
UDP-galactose + MGDG <=> UDP + DGDG (rxn06700; conditional)
H2O + DGDG <=> Galactose + MGDG (rxn11609; conditional)
2 MGDG <=> Galbeta1->3acyl1Gro + acyl1->6Galbeta1->3acyl2Gro (rxn06704; conditional)

These steps belong to the pathway Glycerolipid metabolism.